Pathway figure: IL-23/T17 pathogenic axis is an important therapeutic target in psoriasis
Paper: Update on psoriasis immunopathogenesis and targeted immunotherapy. Satveer K. Mahil, et al. Semin Immunopathol. 2016;38:11-27. PMC4706579, F3
Automatic matches of the figure's words to Homo sapiens gene names (unchecked): IL23R, STAT3, TNIP1, REL, NFKBIA

Caption: The IL-23/T17 pathogenic axis is an important therapeutic target in psoriasis. IL-23 is a heterodimeric cytokine that is released by dendritic cells and binds to the IL-23 receptor (IL23R) on T17 cells. IL-23R is associated with Jak2 and Tyk2, which activate STAT3 molecules, resulting in the upregulation of IL-17A. Engagement of IL-17R on keratinocytes with IL-17A homodimers or IL-17A/IL-17F heterodimers induces the activation of NF-κB dimers, which translocate to the nucleus and drive the transcription of pro-inflammatory cytokines, chemokines and antimicrobial peptides. Numerous genes (yellow) encoding proteins involved in the IL-23/T17 pathway have been shown by genome-wide association studies to confer psoriasis susceptibility. Following activation of IL-17R, ACT1 (encoded by TRAF3IP2) interacts with TRAF proteins and the IκB kinase complex (IKK). IKK subsequently phosphorylates the inhibitory proteins IκB (IκBα is encoded by NFKBIA), which normally form cytoplasmic complexes with NF-κB. Once phosphorylated, IκB is subject to ubiquitin-induced proteasomal degradation, resulting in the nuclear translocation of NF-κB. Further, the protein products of TNFAIP3 and TNIP1, A20 and ABIN1, respectively, physically interact to enable the ubiquitin-mediated destruction of NEMO (a regulatory protein that activates IKK). Several medications for psoriasis (red) target components of the IL-23/T17 immune axis
